Nodal: innate immunity interactions
Curated in InnateDB. Organism: Mus musculus.

- Cfc1 interacts with Nodal (physical association). anti tag coimmunoprecipitation, kidney cell line, PMID 12052855
- Nodal interacts with Tdgf1 (physical association). anti tag coimmunoprecipitation, kidney cell line, PMID 12052855